Autophagy and UPS alterations bridging altered proteostasis with neuroinflammation, the paradigm of protein glycation
Promiscuous Roles of Autophagy and Proteasome in Neurodegenerative Proteinopathies. Fiona Limanaqi, et al. Int J Mol Sci. 2020 Apr;21(8):3028. PMC7215558, F2

Autophagy and UPS alterations bridging altered proteostasis with neuroinflammation, the paradigm of protein glycation. Within neurons, glycation leads to the formation of advanced glycation end products (AGEs) which structurally modify proteins while promoting the formation of oligomer species. These in turn may impair the UPS while engulfing the autophagy pathway. Thus, indigested AGE-modified proteins may be released extracellularly upon merging of autophagy compartments with the plasma membrane. In neighboring cells, including neurons and glia, the presence of RAGEs allows binding and entering of prionoids. While spreading prionoids in neighboring cells, the binding of AGEs with RAGEs triggers a variety of transduction mechanisms which bridge alterations in cell-clearing mechanisms with inflammatory events. In fact, the binding of AGEs with RAGEs triggers the activation of PKC, NF-kB, JAK2/STAT1 and mTOR pathways, which promote a vicious cycle of inflammatory reactions while leading to the replacement of standard UPS subunits with immune-related ones, called immunoproteasomes. Besides fostering the replacement of standard- with immune-proteasome subunits, these pathways may also impair the autophagy machinery. This may contribute to further promote the extracellular release of indigested AGE-modified proteins. At the same time, the immunoproteasome triggers a variety of inflammatory and immune reactions by cleaving misfolded proteins specifically within immunogenic sites. This leads to the production of Ag peptides that are recognized by MHC-I and MHC-II in neurons and glia, respectively. The cognate Ag/MHC-I complex exposed on the neuronal plasma membrane induces proliferation of CD8+ T-cells while triggering CTL-mediated neuronal death. At the same time, Ag-peptides derived from the degradation of misfolded proteins which are phagocytosed by or routed via RAGEs within glial cells can be presented via MHC-II molecules for re-activation of CD4+ T cells. In this context, the immunoproteasome may cross-process Ags which bind on MHC-II molecules to prime CD4+ Th lymphocytes and fuel production of pro-inflammatory cytokines in the brain milieu. Cytokines, in turn, may further promote immunoproteasome induction within neurons through interferon receptors, leading to a vicious cycle of events bridging alterations in protein degradation with prion-like spreading and neuroinflammation.

Automatic matches of the figure's words to Homo sapiens gene names (unchecked): MTOR, CD4, IFNR
